Pimelic Acids
Homo sapiens, Comparative Toxicogenomics Database, MeSH D010867

Effects on cell and tissue processes:
- [ALB protein binds to Pimelic Acids analog] which results in increased endothelial cell-matrix adhesion, in Human Umbilical Vein Endothelial Cells (PMID 27618287)
- [ALB protein binds to Pimelic Acids analog] which results in increased endothelial tube morphogenesis, in Human Umbilical Vein Endothelial Cells (PMID 27618287)
- TLR2 protein promotes the reaction [[ALB protein binds to Pimelic Acids analog] which results in increased endothelial tube morphogenesis], in Human Umbilical Vein Endothelial Cells (PMID 27618287)
- [Pimelic Acids analog results in increased peptidyl-lysine modification] results in increased abundance of [ALB protein binds to Pimelic Acids analog] (PMID 27618287)
